Organism: Methylacidiphilum infernorum (isolate V4) (Methylokorus infernorum (strain V4))

Sub-pathway: biotin from 7,8-diaminononanoate
Step 2 of 2: Biotin synthase, gene bioB (Minf_1134), UniProt B3DV36, EC 2.8.1.6
  (4R,5S)-dethiobiotin + (sulfur carrier)-SH + 2 reduced [2Fe-2S]-[ferredoxin] + 2 S-adenosyl-L-methionine = (sulfur carrier)-H + biotin + 2 5'-deoxyadenosine + 2 L-methionine + 2 oxidized [2Fe-2S]-[ferredoxin] [RHEA:22060]
  Cofactors: [4Fe-4S] cluster, [2Fe-2S] cluster
  Evidence for the pathway: by sequence model

Pathway: biotin biosynthesis (cofactor biosynthesis) in Methylacidiphilum infernorum (isolate V4) (Methylokorus infernorum (strain V4)).
